Relations of Homo sapiens SLC22A17 in Comparative Toxicogenomics Database, through Pathway Commons
Gene-to-gene relations here were derived automatically, often by joining two papers through a shared chemical. They need not mean that one gene acts on the other.

SLC22A17 has its expression controlled by TGFB1 [PMID 30165855].
SLC22A17 is affected by 17beta-estradiol [PMID 30165855]; Arsenic [PMID 25304211]; CGP 52608 [PMID 28238834]; N(alpha)-methyl-L-tryptophan [PMID 31054353]; N-acetyl-L-cysteine [PMID 31004932]; benzo[a]pyrene [PMID 27901495]; bisphenol A [PMID 31601247]; caffeine [PMID 35688186]; cisplatin [PMID 27392435]; copper(II) sulfate [PMID 19549813]; cyclosporin A [PMID 20106945]; entinostat [PMID 27188386]; genistein [PMID 18847459]; hydralazine [PMID 17183730]; lead(0) [PMID 28903495]; paracetamol [PMID 29067470]; silicon dioxide [PMID 25895662]; sodium arsenite [PMID 28589171, 29319823, 31004932]; sunitinib [PMID 31533062]; tunicamycin [PMID 22378314]; valproic acid [PMID 17183730, 23179753, 25979313, 27188386, 29154799]; zidovudine [PMID 24292225].
SLC22A17 is in a complex with RORA.